NAD(+) biosynthesis in Streptococcus pneumoniae (strain 70585)

Class: Cofactor biosynthesis

Sub-pathway: NAD(+) from deamido-NAD(+) (ammonia route)
Step 1 of 1: NH(3)-dependent NAD(+) synthetase, gene nadE (SP70585_1458), UniProt C1C818, EC 6.3.1.5
  deamido-NAD(+) + NH4(+) + ATP = AMP + diphosphate + NAD(+) + H(+) [RHEA:21188]
  Function: Catalyzes the ATP-dependent amidation of deamido-NAD to form NAD. Uses ammonia as a nitrogen source.
  Evidence for the pathway: by sequence model
